Curated model of A. baumannii AYE (BioModels MODEL2406250007): Fatty acid metabolism           (dodecanoic acid; c12:0)
Organism: Acinetobacter baumannii AYE
1 reaction and 24 genes.

- ATP + 6 CoA + Dodecanoic acid + 5 FAD + 5 NAD+ -> 6 Acetyl-CoA + AMP + 5 FADH2 + 5 NADH + Diphosphate in the cytosol. DODECACID, encoded by ((ABAYE_RS13165 or ABAYE_RS18250) and ABAYE_RS06170 and (ABAYE_RS02695 or ABAYE_RS06455 or ABAYE_RS13170) and (ABAYE_RS07455 or ABAYE_RS12385 or ABAYE_RS17245) and (ABAYE_RS02955 or ABAYE_RS05085 or ABAYE_RS10550 or ABAYE_RS11580 or ABAYE_RS11650 or ABAYE_RS11685 or ABAYE_RS11945 or ABAYE_RS11950 or ABAYE_RS13155 or ABAYE_RS14225 or ABAYE_RS15890 or ABAYE_RS17245 or ABAYE_RS18685 or ABAYE_RS18690) and ABAYE_RS15425 and ABAYE_RS17250) or (ABAYE_RS15425 and (ABAYE_RS12385 or ABAYE_RS07455 or ABAYE_RS17245) and ABAYE_RS06170 and (ABAYE_RS13165 or ABAYE_RS18250) and (ABAYE_RS06455 or ABAYE_RS02695 or ABAYE_RS13170) and (ABAYE_RS18685 or ABAYE_RS15890 or ABAYE_RS13155 or ABAYE_RS11945 or ABAYE_RS11650 or ABAYE_RS10550 or ABAYE_RS02955 or ABAYE_RS05085 or ABAYE_RS11580 or ABAYE_RS11685 or ABAYE_RS11950 or ABAYE_RS14225 or ABAYE_RS17245 or ABAYE_RS18690) and ABAYE_RS17250).

Genes: ABAYE_RS13165, ABAYE_RS18250, ABAYE_RS06170, ABAYE_RS02695, ABAYE_RS06455, ABAYE_RS13170, ABAYE_RS07455, ABAYE_RS12385, ABAYE_RS17245, ABAYE_RS02955, ABAYE_RS05085, ABAYE_RS10550, ABAYE_RS11580, ABAYE_RS11650, ABAYE_RS11685, ABAYE_RS11945, ABAYE_RS11950, ABAYE_RS13155, ABAYE_RS14225, ABAYE_RS15890, ABAYE_RS18685, ABAYE_RS18690, ABAYE_RS15425, ABAYE_RS17250